# Ethiolate
KEGG compound C19095

## Properties
  Formula: C7H15NOS
  Exact mass: 161.0874
  Mol weight: 161.2651

## Classification
  Pesticides > Obsolete pesticides > Herbicides > Thiocarbamate herbicides

## Cross-references
  CAS: 2941-55-1
  PubChem: 124489767
  ChEBI: 82217
